Organism: Saccharomyces cerevisiae S288C
Source: Gene Ontology annotations (SGD)

Activated targets (1):
- RTT109 (Q07794), H3 histone acetyltransferase RTT109: target of acetyltransferase activator activity, direct assay, PMID 21256037

Protein: ASF1
Regulator gene: S000003651, nucleosome assembly factor ASF1
